A KEGG ortholog group

Functional classification:
- KEGG Orthology (KO) > Brite Hierarchies > Protein families: genetic information processing > Ubiquitin system
- Enzymes > 2. Transferases > 2.3  Acyltransferases > 2.3.2  Aminoacyltransferases > 2.3.2.27  RING-type E3 ubiquitin transferase
- Ubiquitin system > Ubiquitin ligases (E3) > Single Ring-finger type E3 > Other single Ring-finger type E3

Name of this ortholog: E3 ubiquitin-protein ligase RHF
KEGG ortholog K19043
Symbol: RHF
EC: 2.3.2.27

Genes in model organisms:
- Arabidopsis thaliana (thale cress): RHF1A, RHF2A
- Oryza sativa japonica (Japanese rice): 4334369, RHF

References:
- Stone SL et al. Functional analysis of the RING-type ubiquitin ligase family of Arabidopsis. Plant Physiol 137:13-30 (2005) doi:10.1104/pp.104.052423
- Liu J et al. Targeted degradation of the cyclin-dependent kinase inhibitor ICK4/KRP6 by RING-type E3 ligases is essential for mitotic cell cycle progression during Arabidopsis gametogenesis. Plant Cell 20:1538-54 (2008) doi:10.1105/tpc.108.059741
